taurine biosynthesis I

Source: MetaCyc pathway diagram

Identifier: PWY-5331

Processes:
1. O2 + cys => H+ + 3-sulfinoalanine
   catalysed by: cysteine dioxygenase (needs or is activated by Fe2+) (inhibited by L-homocysteine, EDTA, o-phenanthroline); cysteine dioxygenase
2. 3-sulfinoalanine + H+ => CO2 + hypotaurine
   catalysed by: cysteine sulfinic acid decarboxylase; sulfinoalanine decarboxylase
3. NAD+ + hypotaurine + H2O => H+ + taurine + NADH
   catalysed by: hypotaurine dehydrogenase (needs or is activated by FAD, Cu2+) (inhibited by potassium cyanide, phosphate)
4. NAD+ + H2O + 3-sulfinoalanine => H+ + NADH + L-cysteate
5. H+ + L-cysteate => taurine + CO2
   catalysed by: sulfinoalanine decarboxylase
